Relations of Homo sapiens SLC32A1 in HumanCyc, through Pathway Commons
The pairs below are inferred automatically from reactions and complexes. Any citations are for those, not for the pair itself.

SLC32A1 catalyses a step that follows the step catalysed by AGXT [PMID 6783036]; AGXT2 [PMID 20018850]; ALDH9A1 [PMID 8786138, 10702312, 12586697, 12750892, 15383652]; ANPEP [PMID 12675513, 12750892, 15383652]; CNDP2 [PMID 964683, 4074331, 4919261, 6993048, 12473676, 12750892 and 3 more]; DPEP1 [PMID 964683, 4074331, 6293969, 12750892, 15383652]; DPEP2 [PMID 12738806]; GAD1 [PMID 1924293, 8088791, 10673368, 12750892, 14691540, 15383652 and 2 more]; GAD2 [PMID 1924293, 8088791, 10673368, 12750892, 14691540, 15383652 and 2 more]; GLUL [PMID 19895308]; PIPOX [PMID 10642506]; SHMT1 [PMID 627563, 8505317, 8611185, 9038835, 12750892, 15383652]; SHMT2 [PMID 8999870]; SLC36A1 [PMID 11390972, 11959859, 12750892, 12809675, 15383652]; SLC38A5 [PMID 12750892, 12845534, 15383652, 18195088]; SLC6A1 [PMID 2387399, 7874447, 10973981, 12719981, 12750892, 15383652 and 1 more]; SLC6A11 [PMID 2387399, 7874447, 10973981, 12719981, 12750892, 15383652 and 1 more]; SLC6A12 [PMID 12719981, 12750892, 15383652]; SLC6A13 [PMID 2387399, 7874447, 10973981, 12719981, 12750892, 15383652 and 1 more]; SLC6A18 [PMID 19478081]; SLC6A5 [PMID 12719981, 12750892, 15383652]; SLC6A9.
SLC32A1 controls transport of the chemical gamma-aminobutyric acid zwitterion [PMID 11017172, 12115694, 12750892, 16722236, 19375301]; glycine zwitterion [PMID 12115694].